Pathway figure: Impact of SOX2 function and regulation on therapy resistance in bladder cancer
Paper: Impact of SOX2 function and regulation on therapy resistance in bladder cancer. Guodong Chen, et al. Front Oncol. 2022;12:1020675. PMC9709205, F3
Automatic matches of the figure's words to Homo sapiens gene names (unchecked): RASAL2, IGFBP1, IGF2, SOX2, MT-CO2
Automatic matches of the figure's words to Mus musculus gene names (unchecked): ras, Rasal2, Igfbp1, Igf2, Sox2, mt-Co2

Caption: SOX2-related signaling pathway in bladder cancer. (A) MAPK/ERK signaling pathway. (B) MAPK/JNK signaling pathway. (C) SOX2-IGF2-AKT signaling pathway. (D) COX2/PGE2 Axis and YAP1-SOX2 signaling pathway. “P” stands for phosphorylation. By Figdraw.
